Relations of Homo sapiens ARK2C in Comparative Toxicogenomics Database, through Pathway Commons
This database curates links between chemicals and genes. Its gene-to-gene pairs are inferred by rule, often only because both genes are linked to the same chemical, so the cited papers may not show a direct effect.

ARK2C has its expression controlled by NOG [PMID 27188386]; PPARA [PMID 19710929].
ARK2C is affected by 17beta-estradiol [PMID 19484750, 31614463]; 2-methylcholine [PMID 21179406]; 4,4'-sulfonyldiphenol [PMID 27685785]; Aflatoxin B2 alpha [PMID 30157460]; Arsenic [PMID 32525701]; CGP 52608 [PMID 28238834]; N(alpha)-methyl-L-tryptophan [PMID 31054353]; N-Nitrosopyrrolidine [PMID 32234424]; S-(1,2-dichlorovinyl)-L-cysteine [PMID 35811015]; aflatoxin B1 [PMID 27153756, 30157460]; all-trans-retinoic acid [PMID 33167477]; aristolochic acid A [PMID 33212167]; benzo[a]pyrene [PMID 27901495]; cisplatin [PMID 27594783]; crocidolite asbestos [PMID 29523930]; dorsomorphin [PMID 27188386]; entinostat [PMID 26272509, 27188386]; hydrogen peroxide [PMID 18951874]; lipopolysaccharide [PMID 35811015]; nickel atom [PMID 24768652, 25583101]; paracetamol [PMID 29067470]; perfluorononanoic acid [PMID 32588087]; phenylmercury acetate [PMID 26272509, 27188386]; pirinixic acid [PMID 19710929]; sodium arsenite [PMID 34032870].
ARK2C is affected by sunitinib [PMID 31533062]; triclosan [PMID 30510588]; valproic acid [PMID 23179753].
ARK2C is in a complex with RORA.